A KEGG ortholog group

## Pathways
mRNA surveillance pathway (map03015)
Sphingolipid signaling pathway (map04071)
Cell cycle (map04110)
Cell cycle - yeast (map04111)
Meiosis - yeast (map04113)
Oocyte meiosis (map04114)
PI3K-Akt signaling pathway (map04151)
AMPK signaling pathway (map04152)
Adrenergic signaling in cardiomyocytes (map04261)
TGF-beta signaling pathway (map04350)
Cornified envelope formation (map04382)
Hippo signaling pathway (map04390)
Hippo signaling pathway - fly (map04391)
Tight junction (map04530)
T cell receptor signaling pathway (map04660)
Dopaminergic synapse (map04728)
Long-term depression (map04730)
Chagas disease (map05142)
Hepatitis C (map05160)
Human papillomavirus infection (map05165)

## Diseases
Small cell lung cancer (H00013)
Non-small cell lung cancer (H00014)
Autosomal dominant intellectual developmental disorder (H00773)
Houge-Janssens syndrome (H02632)

## Functional classification
KEGG Orthology (KO) > Brite Hierarchies > Protein families: metabolism > Protein phosphatases and associated proteins
KEGG Orthology (KO) > Brite Hierarchies > Protein families: genetic information processing > Messenger RNA biogenesis
KEGG Orthology (KO) > Brite Hierarchies > Protein families: genetic information processing > Chromosome and associated proteins
Protein phosphatases and associated proteins > Protein serine/threonine phosphatases > Phosphoprotein phosphatases (PPPs) > Protein phosphatase-2 (PP2A) > Regulatory subunits
Messenger RNA biogenesis > Eukaryotic type > mRNA surveillance and transport factors > Surveillance factors > Protein phosphatase 2A
Chromosome and associated proteins > Eukaryotic type > Centromeric chromatin formation proteins > Other centromeric chromatin formation proteins > PP2A (protein phosphatase 2A)

Name of this ortholog: serine/threonine-protein phosphatase 2A regulatory subunit A
KEGG ortholog K03456
Symbol: PPP2R1

## Genes in model organisms
Homo sapiens (human): PPP2R1A, PPP2R1B
Mus musculus (house mouse): Ppp2r1a, Ppp2r1b
Drosophila melanogaster (fruit fly): Pp2A-29B
Caenorhabditis elegans (nematode): paa-1
Saccharomyces cerevisiae (budding yeast): TPD3
Arabidopsis thaliana (thale cress): PP2AA3, RCN1, PP2AA2
Rattus norvegicus (rat): Ppp2r1a, Ppp2r1b
Danio rerio (zebrafish): ppp2r1ba, ppp2r1bb
Schizosaccharomyces pombe (fission yeast): paa1
Oryza sativa japonica (Japanese rice): 4346507

## Cross-references
GO: 0008601

## References
Walter G et al. Molecular cloning and sequence of cDNA encoding polyoma medium tumor antigen-associated 61-kDa protein. Proc Natl Acad Sci U S A 86:8669-72 (1989) PMID:2554323
Wang SS et al. Alterations of the PPP2R1B gene in human lung and colon cancer. Science 282:284-7 (1998) PMID:9765152
